A biochemical reaction

Equation
Monocarboxylic acid amide <=> Nitrile + H2O

Compounds
- H2O (C00001, H2O)
- Nitrile (C00726, CNR)
- Monocarboxylic acid amide (C03620, CH2NOR)

Name of this reaction: monocarboxylic acid amide hydro-lyase
KEGG reaction R02828

Enzymes
- nitrile hydratase (EC 4.2.1.84)

Orthologs
- nitrile hydratase subunit alpha (nthA, K01721)

Comment
- Reaction class
- RC00792  C00726_C03620
